Reaction: H2O + 2-Aminobenzoyl-KYRSSKQ-N-(2,4-dinitrophenyl)ethylenediamine <-> SSKQ-N-(2,4-dinitrophenyl)ethylenediamine + 2-Aminobenzoyl-KYR (SABIO-RK)

Homo sapiens: Serine endopeptidases (EC 3.4.21), KLK6 (Q92876). Source: Substrate specificity of human kallikrein 6: salt and glycosaminoglycan activation effects (PMID 16321973).
  - H2O + 2-Aminobenzoyl-KYRSSKQ-N-(2,4-dinitrophenyl)ethylenediamine => 2-Aminobenzoyl-KYR + SSKQ-N-(2,4-dinitrophenyl)ethylenediamine; recombinant; pH 7.5, 37 °C; concentration(unknown compound) 7.5e-09 to 1.5e-08 M, concentration(2-Aminobenzoyl-KYRSSKQ-N-(2,4-dinitrophenyl)ethylenediamine) 1e-07 to 1e-05 M, Km(2-Aminobenzoyl-KYRSSKQ-N-(2,4-dinitrophenyl)ethylenediamine) 4.2e-06 M, kcat 5.7 s^-1, kcat/Km(2-Aminobenzoyl-KYRSSKQ-N-(2,4-dinitrophenyl)ethylenediamine) 1.357e+06 M^-1 s^-1
  - H2O + 2-Aminobenzoyl-KYRSSKQ-N-(2,4-dinitrophenyl)ethylenediamine => 2-Aminobenzoyl-KYR + SSKQ-N-(2,4-dinitrophenyl)ethylenediamine; recombinant; pH 9, 37 °C; concentration(unknown compound) 7.5e-09 to 1.5e-08 M, Km(2-Aminobenzoyl-KYRSSKQ-N-(2,4-dinitrophenyl)ethylenediamine) 6.9e-06 M, concentration(2-Aminobenzoyl-KYRSSKQ-N-(2,4-dinitrophenyl)ethylenediamine) 1e-07 to 1e-05 M, kcat/Km(2-Aminobenzoyl-KYRSSKQ-N-(2,4-dinitrophenyl)ethylenediamine) 3.62e+05 M^-1 s^-1, kcat 2.5 s^-1